Organism: Homo sapiens
Source: CORUM
Cell line: HEK293 cells
Purification: coimmunoprecipitation
Reference: PMID 17591780

Subunits (2):
- CASR (calcium sensing receptor): Extracellular calcium-sensing receptor
- GABBR2 (gamma-aminobutyric acid type B receptor subunit 2): Gamma-aminobutyric acid type B receptor subunit 2

Complex: CASR-GABBR2 complex
Coexpressing CASR and GABBR2 enhanced CASR expression and signaling responses to raising extracellular Ca2+. The latter effects of the GABBR2 on the extracellular calcium-sensing receptor CASR were blunted by coexpressing the GABBR1. Coexpressing CASR with GABBR1 or -R2 enhanced the total cellular and cell surface expression of the GABBR1 or R2, respectively. CASR and GABBR subunits can form heteromeric complexes in cells, and their interactions affect cell surface expression and signaling of CASR, which may contribute to extracellular calcium-dependent receptor activation in target tissues (PMID: 17591780).
Functions: G protein-coupled receptor signaling pathway; calcium-mediated signaling
